Pathway figure: Potential mechanism of LPL-RH in salvaging bone calcium loss in OVX rats
Paper: LPL-RH suppresses bone loss in ovariectomised rat models. Wen-jie Chen, et al. BMC Microbiol. 2024;24(NA). PMC11681754, F7
Possible Homo sapiens genes, matched automatically to the figure's text: NFATC1, TRAF6, 100187907, TLR4, MYD88

Caption: Diagram of the potential mechanism of LPL-RH in salvaging bone calcium loss in OVX rats. The probiotics LPL-RH promote protein expression of gut barrier proteins ZO-1, occludin, claudin 2, claudin 12, and claudin 15 to strengthen the intestinal barrier integrity and calcium absorption. The LPL-RH reduced LPS translocation intestinal oxidative stress to decrease type 17 immunity. The LPL-RH also downregulates osteoclast cell activity and RANKL/TRAF6/NF-κB/NFATc1/TRAP signalling pathway, which reduces osteolysis
